Pathway figure: Biosynthetic pathway of diphthamide in eukaryotes
Paper: Chemogenomic approach identified yeast YLR143W as diphthamide synthetase. Xiaoyang Su, et al. Proc Natl Acad Sci U S A. 2012 Dec 4;109(49):19983-19987. PMC3523822, F1
Text mining of the figure suggests these Homo sapiens genes: DPH1, DPH2, DPH3, DPH5, DPH6, DPH7
